multiphosphoryl transfer protein
KEGG ortholog K23991
Symbol: ptsA, fryA
EC: 2.7.3.9, 2.7.1.-

## Functional classification
  KEGG Orthology (KO) > Brite Hierarchies > Protein families: signaling and cellular processes > Transporters
  Enzymes > 2. Transferases > 2.7  Transferring phosphorus-containing groups > 2.7.3  Phosphotransferases with a nitrogenous group as acceptor > 2.7.3.9  phosphoenolpyruvate---protein phosphotransferase
  Transporters > Phosphotransferase system (PTS) > Enzyme I and HPr > Multiphosphoryl transfer protein

## Genes in model organisms
  Escherichia coli K-12 MG1655: fryA, ptsA

## Cross-references
  COG: COG1080 COG1762 COG1925
  GO: 0008965 0008982
  TC: 4.A.2.1.10 4.A.2.1.11

## References
  Tchieu JH et al. The complete phosphotranferase system in Escherichia coli. J Mol Microbiol Biotechnol 3:329-46 (2001)
